Organism: Homo sapiens

Complexes listed under this subunit:
1. [this subunit] x2 [PDB; PDB:8hd3, PDB:4oiv]

Subunit: NR1H4